MNXR160731: Phosphatidylinositol-4-phosphate 5-kinase (16:1(9Z)/16:1(9Z))

Reaction: 1-Phosphatidyl-1D-myo-inositol 4,5-bisphosphate(16:1(9Z)/16:1(9Z)) + ADP = 1-Phosphatidyl-1D-myo-inositol 4-phosphate(16:1(9Z)/16:1(9Z)) + ATP
Not balanced or not checked.
Compounds:
- 1-Phosphatidyl-1D-myo-inositol 4,5-bisphosphate(16:1(9Z)/16:1(9Z)) (MNXM1093650; biggM:pail45p161)
- ADP (MNXM40333; chebi:456216), C10H12N5O10P2, charge -3, SMILES NC1=NC=NC2=C1N=CN2[C@@H]1O[C@H](COP(=O)([O-])OP(=O)([O-])[O-])[C@@H](O)[C@H]1O
- 1-Phosphatidyl-1D-myo-inositol 4-phosphate(16:1(9Z)/16:1(9Z)) (MNXM1093668; biggM:pail4p161)
- ATP (MNXM3; chebi:30616), C10H12N5O13P3, charge -4, SMILES NC1=NC=NC2=C1N=CN2[C@@H]1O[C@H](COP(=O)([O-])OP(=O)([O-])OP(=O)([O-])[O-])[C@@H](O)[C@H]1O

The same reaction in each source database:
- BiGG PI4P5K_HDE_HDE_c (Phosphatidylinositol-4-phosphate 5-kinase (16:1(9Z)/16:1(9Z))): ADP C10H12N5O10P2 + H+ + 1-Phosphatidyl-1D-myo-inositol 4,5-bisphosphate(16:1(9Z)/16:1(9Z)) = ATP C10H12N5O13P3 + 1-Phosphatidyl-1D-myo-inositol 4-phosphate(16:1(9Z)/16:1(9Z))
